(R)-canadine biosynthesis (MetaCyc pathway)

2 reactions in ModelSEED biochemistry, ordered through shared intermediates.

1. NADPH + Berberine <=> NADP + 7,8-dihydroberberine
  unnamed reaction, rxn43877
2. NADPH + H+ + 7,8-dihydroberberine => NADP + (R)-Canadine
  unnamed reaction, rxn41597

Classes: Isoquinoline and Benzylisoquinoline Alkaloid Biosynthesis; Alkaloid Biosynthesis; Nitrogen-Containing Secondary Compound Biosynthesis; Secondary Metabolite Biosynthesis